4,5-Dihydro-1-(3-(trifluoromethyl)phenyl)-1H-pyrazol-3-amine
Rattus norvegicus, Comparative Toxicogenomics Database, MeSH D015772

4,5-Dihydro-1-(3-(trifluoromethyl)phenyl)-1H-pyrazol-3-amine results in decreased activity of protein:
- Alox12, Alox5 (PMID 3928952)

Interactions in context:
- 4,5-Dihydro-1-(3-(trifluoromethyl)phenyl)-1H-pyrazol-3-amine inhibits the reaction [LHB protein results in increased abundance of Pregnenolone] (PMID 6430271)
- 4,5-Dihydro-1-(3-(trifluoromethyl)phenyl)-1H-pyrazol-3-amine inhibits the reaction [LHB protein results in increased abundance of Testosterone] (PMID 6430271)

Effects on cell and tissue processes:
- 4,5-Dihydro-1-(3-(trifluoromethyl)phenyl)-1H-pyrazol-3-amine inhibits the reaction [Arachidonic Acid results in decreased cell population proliferation], in Colon, Epithelial Cells (PMID 6436837)
- 4,5-Dihydro-1-(3-(trifluoromethyl)phenyl)-1H-pyrazol-3-amine inhibits the reaction [Arachidonic Acid results in decreased cell population proliferation], in Colon (PMID 6436837)
- 4,5-Dihydro-1-(3-(trifluoromethyl)phenyl)-1H-pyrazol-3-amine results in decreased leukocyte chemotaxis, in Leukocytes, Mononuclear (PMID 6145764)
